SEED subsystem: CBSS-138119.3.peg.2719

Functional roles, each with the reactions it catalyses.

tRNA pseudouridine synthase B (EC 4.2.1.70)
  Uracil + ribose-5-phosphate <=> H2O + Pseudouridine 5'-phosphate (rxn00776)

Class: Clustering-based subsystems > Ribosome-related cluster